RHEA:77699: a ganglioside GD1b (d18:1(4E)) + CMP-N-acetyl-beta-neuraminate = a ganglioside GT1balpha  (d18:1(4E)) + CMP + H(+)

Left side:
- a ganglioside GD1b (d18:1(4E)) [β-Gal-(1→3)-β-GalNAc-(1→4)-[α-Neu5Ac-(2→8)-α-Neu5Ac-(2→3)]-β-Gal-(1→4)-β-Glc-(1↔1')-Cer(2−)]: CHEBI:87785; formula C67H111N4O39R, charge -2; SMILES *C(=O)N[C@@H](CO[C@@H]1O[C@H](CO)[C@@H](O[C@@H]2O[C@H](CO)[C@H](O[C@@H]3O[C@H](CO)[C@H](O)[C@H](O[C@@H]4O[C@H](CO)[C@H](O)[C@H](O)[C@H]4O)[C@H]3NC(C)=O)[C@H](O[C@]3(C(=O)[O-])C[C@H](O)[C@@H](NC(C)=O)[C@H]([C@H](O)[C@@H](CO)O[C@]4(C(=O)[O-])C[C@H](O)[C@@H](NC(C)=O)[C@H]([C@H](O)[C@H](O)CO)O4)O3)[C@H]2O)[C@H](O)[C@H]1O)[C@H](O)/C=C/CCCCCCCCCCCCC
- CMP-N-acetyl-beta-neuraminate [CMP-N-acetyl-β-neuraminate(2−)]: CHEBI:57812; formula C20H29N4O16P, charge -2; SMILES CC(=O)N[C@H]1[C@H]([C@H](O)[C@H](O)CO)O[C@](OP(=O)([O-])OC[C@H]2O[C@@H](n3ccc(N)nc3=O)[C@H](O)[C@@H]2O)(C(=O)[O-])C[C@@H]1O
Right side:
- a ganglioside GT1balpha  (d18:1(4E)) [β-D-galactosyl-(1→3)-[N-acetyl-α-neuraminosyl-(2→6)]-N-acetyl-β-galactosaminyl-(1→4)-[N-acetyl-α-neuraminosyl-(2→8)-N-acetyl-α-neuraminosyl-(2→3)]-β-D-galactosyl-(1→4)-β-D-glucosyl-(1↔1')-ceramide(d18:1(4E))(3−)]: CHEBI:142070; formula C78H127N5O47R, charge -3; SMILES *C(=O)N[C@@H](CO[C@@H]1O[C@H](CO)[C@@H](O[C@@H]2O[C@H](CO)[C@H](O[C@@H]3O[C@H](CO[C@]4(C(=O)[O-])C[C@H](O)[C@@H](NC(C)=O)[C@H]([C@H](O)[C@H](O)CO)O4)[C@H](O)[C@H](O[C@@H]4O[C@H](CO)[C@H](O)[C@H](O)[C@H]4O)[C@H]3NC(C)=O)[C@H](O[C@]3(C(=O)[O-])C[C@H](O)[C@@H](NC(C)=O)[C@H]([C@H](O)[C@@H](CO)O[C@]4(C(=O)[O-])C[C@H](O)[C@@H](NC(C)=O)[C@H]([C@H](O)[C@H](O)CO)O4)O3)[C@H]2O)[C@H](O)[C@H]1O)[C@H](O)/C=C/CCCCCCCCCCCCC
- CMP [cytidine 5'-monophosphate(2−)]: CHEBI:60377; formula C9H12N3O8P, charge -2; SMILES Nc1ccn([C@@H]2O[C@H](COP(=O)([O-])[O-])[C@@H](O)[C@H]2O)c(=O)n1
- H(+) [hydron]: CHEBI:15378; formula H, charge 1; SMILES [H+]
Reaction SMILES (left to right): *C(=O)N[C@@H](CO[C@@H]1O[C@H](CO)[C@@H](O[C@@H]2O[C@H](CO)[C@H](O[C@@H]3O[C@H](CO)[C@H](O)[C@H](O[C@@H]4O[C@H](CO)[C@H](O)[C@H](O)[C@H]4O)[C@H]3NC(C)=O)[C@H](O[C@]3(C(=O)[O-])C[C@H](O)[C@@H](NC(C)=O)[C@]([H])([C@H](O)[C@@H](CO)O[C@]4(C(=O)[O-])C[C@H](O)[C@@H](NC(C)=O)[C@]([H])([C@H](O)[C@H](O)CO)O4)O3)[C@H]2O)[C@H](O)[C@H]1O)[C@H](O)/C=C/CCCCCCCCCCCCC.[H][C@@]1([C@H](O)[C@H](O)CO)O[C@](OP(=O)([O-])OC[C@H]2O[C@@H](N3C=CC(N)=NC3=O)[C@H](O)[C@@H]2O)(C(=O)[O-])C[C@H](O)[C@H]1NC(C)=O>>*C(=O)N[C@@H](CO[C@@H]1O[C@H](CO)[C@@H](O[C@@H]2O[C@H](CO)[C@H](O[C@@H]3O[C@H](CO[C@]4(C(=O)[O-])C[C@H](O)[C@@H](NC(C)=O)[C@]([H])([C@H](O)[C@H](O)CO)O4)[C@H](O)[C@H](O[C@@H]4O[C@H](CO)[C@H](O)[C@H](O)[C@H]4O)[C@H]3NC(C)=O)[C@H](O[C@]3(C(=O)[O-])C[C@H](O)[C@@H](NC(C)=O)[C@]([H])([C@H](O)[C@@H](CO)O[C@]4(C(=O)[O-])C[C@H](O)[C@@H](NC(C)=O)[C@]([H])([C@H](O)[C@H](O)CO)O4)O3)[C@H]2O)[C@H](O)[C@H]1O)[C@H](O)/C=C/CCCCCCCCCCCCC.NC1=NC(=O)N([C@@H]2O[C@H](COP(=O)([O-])[O-])[C@@H](O)[C@H]2O)C=C1.[H+]
Status: approved, chemically balanced.
Specific form of: a ganglioside GD1b + CMP-N-acetyl-beta-neuraminate = a ganglioside GT1balpha + CMP + H(+) (RHEA:57656)

Literature: PMID:8737242
